MNXR154253: Acyl CoA dehydrogenase cis cis tetradec 5 8 dienoyl CoA

Reaction: Trans cis cis tetradec 2 5 8 trienoyl CoA + FADH2 = Cis cis tetradec 5 8 dienoyl CoA + FAD
Not balanced or not checked.

The same reaction in each source database:
- BiGG ACOAD33f (Acyl CoA dehydrogenase cis cis tetradec 5 8 dienoyl CoA): Flavin adenine dinucleotide reduced + Trans cis cis tetradec 2 5 8 trienoyl CoA = Flavin adenine dinucleotide oxidized + Cis cis tetradec 5 8 dienoyl CoA
